MNXR130017: alcohol dehydrogenase

Reaction: NADH (MNXM10) + H(+) (MNXM1) + heptan-2-one (MNXM56141) = heptan-2-ol (MNXM115579) + NAD(+) (MNXM8)
Mass and charge balanced.
Compounds:
- NADH (MNXM10; chebi:57945), C21H27N7O14P2, charge -2, SMILES NC(=O)C1=CN([C@@H]2O[C@H](COP(=O)([O-])OP(=O)([O-])OC[C@H]3O[C@@H](N4C=NC5=C4N=CN=C5N)[C@H](O)[C@@H]3O)[C@@H](O)[C@H]2O)C=CC1
- H(+) (MNXM1; mnx:PROTON), H, charge 1, SMILES [H+]
- heptan-2-one (MNXM56141; chebi:5672), C7H14O, charge 0, SMILES CCCCCC(C)=O
- heptan-2-ol (MNXM115579; chebi:88815), C7H16O, charge 0, SMILES CCCCCC(C)O
- NAD(+) (MNXM8; chebi:57540), C21H26N7O14P2, charge -1, SMILES NC(=O)C1=CC=C[N+]([C@@H]2O[C@H](COP(=O)([O-])OP(=O)([O-])OC[C@H]3O[C@@H](N4C=NC5=C4N=CN=C5N)[C@H](O)[C@@H]3O)[C@@H](O)[C@H]2O)=C1
EC numbers: 1.1.1.1 (alcohol dehydrogenase)

The same reaction in each source database:
- SABIO-RK 10761: NAD+ + Heptan-2-ol = NADH + H+ + Heptan-2-one
